SBML model, repository egonw/xenobiotic-metabolism: WP694

Publication: PMID 24467436

Simplified scheme of arylamine metabolism pathway. Arylamines are N-acetylated by NAT2 in the liver, transforming them to relatively nonreactive. Alternatively, they may be N-hydroxylated by CYPIA2, trans - ported to the bladder, and undergo O-acetylation by NATI, to form a highly reactive species. [https://www.researchgate.net/figure/Simplified-scheme-of-arylamine-metabolism-pathway-Arylamines-are-N-acetylated-by-NAT2-in_fig2_288003735] Metabolic Process
[Label:f5dde] Label cannot be part of reaction. Tranforming to Unknown


Species
- SULT1A1: symbol species_0; initial 0; Ensembl ENSG00000196502
- NAT1: symbol species_1; initial 0; Ensembl ENSG00000171428
- Arylamine N-glucuronide: symbol species_2; initial 0
- b6ddb: symbol species_3; initial 0
- Arylamine N,O-sulfate: symbol species_4; initial 0
- f035a: symbol species_5; initial 0
- Acetyl-CoA: symbol species_6; initial 0; HMDB HMDB0001206
- Deacetylase: symbol species_7; initial 0
- UGT1A4: symbol species_8; initial 0; GeneID 54657
- SULT1A2: symbol species_9; initial 0; Ensembl ENSG00000197165
- NAT2: symbol species_10; initial 0; Ensembl ENSG00000156006
- N-aryl sulfamic acid: symbol species_11; initial 0
- b7000: symbol species_12; initial 0
- NAT1: symbol species_13; initial 0; Ensembl ENSG00000171428
- N-hydroxy-N-acetylamine: symbol species_14; initial 0
- NAT2: symbol species_15; initial 0; Ensembl ENSG00000156006
- O-acetylarylamine: symbol species_16; initial 0
- CYP1A2: symbol species_17; initial 0; Ensembl ENSG00000140505
- an N-hydroxyarylamine: symbol species_18; initial 0; CHEBI:13792
- N-Acetylarylamine: symbol species_19; initial 0; HMDB HMDB0001250
- Coenzyme A: symbol species_20; initial 0; HMDB HMDB0001423
- UGT1A9: symbol species_21; initial 0; GeneID 54600
- Arylamine: symbol species_22; initial 0; CHEBI:50471
- DNA adducts: symbol species_23; initial 0
- c6a15: symbol species_24; initial 0

Reactions
1. d6849 (biochemical reaction): an N-hydroxyarylamine => Arylamine N,O-sulfate
   catalyst: b6ddb
   PMID 7834621
2. d2c5c (biochemical reaction): an N-hydroxyarylamine => O-acetylarylamine
   catalyst: b7000
   PMID 7889851
3. f2392 (biochemical reaction): N-hydroxy-N-acetylamine => O-acetylarylamine
   catalyst: b7000
   PMID 7889851
4. aa81f (biochemical reaction): Arylamine => an N-hydroxyarylamine
   catalyst: CYP1A2
   PMID 7889851
5. fdeab (biochemical reaction): N-hydroxy-N-acetylamine => an N-hydroxyarylamine
   catalyst: Deacetylase
6. c7852 (biochemical reaction): Arylamine => Arylamine N-glucuronide
   catalyst: f035a
7. e2ba7 (catalysis): O-acetylarylamine => DNA adducts
   PMID 7889851
8. a5212 (biochemical reaction): N-Acetylarylamine => Arylamine
   catalyst: Deacetylase
9. c9255 (biochemical reaction): Arylamine + Acetyl-CoA => N-Acetylarylamine + Coenzyme A
   catalyst: c6a15
   PMID 7889851
10. c4a29 (biochemical reaction): Arylamine => N-aryl sulfamic acid
11. d9c79 (biochemical reaction): N-Acetylarylamine => N-hydroxy-N-acetylamine
   catalyst: CYP1A2
   PMID 7889851